MET1 (SGD:S000001777)
GO-CAM causal activity model. Organism: Saccharomyces cerevisiae S288C.

Annotated activities:
- MET1 acts in siroheme biosynthetic process [mutant phenotype: PMID 9003798]
- MET1 has uroporphyrin-III C-methyltransferase activity [direct assay: PMID 10051442]
Other statements:
- MET1 (located in nucleus) [high throughput direct assay: PMID 26928762]